Ortholog: teichuronic acid biosynthesis glycosyltransferase TuaG
KEGG ortholog K16698
Symbol: tuaG
EC: 2.4.-.-

[Functional classification]
- KEGG Orthology (KO) > Brite Hierarchies > Protein families: metabolism > Glycosyltransferases
- Enzymes > 2. Transferases > 2.4  Glycosyltransferases > 2.4.-  Glycosyltransferases > 2.4.-.-
- Glycosyltransferases > Others > Other glycosyltransferases

[Genes in model organisms]
- Bacillus subtilis subsp. subtilis 168: tuaG

[Cross-references]
- COG: COG0463
- CAZy: GT2

[References]
- Soldo B et al. Teichuronic acid operon of Bacillus subtilis 168. Mol Microbiol 31:795-805 (1999) doi:10.1046/j.1365-2958.1999.01218.x
